Neurofibromin is a negative RAS regulator
Diagnosis and management of malignant peripheral nerve sheath tumors: Current practice and future perspectives. Bethany C Prudner, et al. Neurooncol Adv. 2020 Jul;2(Suppl 1):i40-i49. PMC7317062, F1

Neurofibromin is a negative RAS regulator. Growth factor binding to cognate receptor tyrosine kinases (EGFR, RTK) or chemokine binding to G-protein coupled receptors (GPCR) lead to activation of RAS and subsequent phosphorylation of downstream RAS effectors, including AKT (mTOR) and RAF (MEK/ERK). Neurofibromin functions in part as a RAS-GTPase activating-related protein that stimulates inherent GTPase activity of RAS, increasing the conversion of active GTP-RAS to inactive GDP-RAS. Loss of neurofibromin leads to increased RAS/RAF effector activity, and greater cell growth. Signals from the microenvironment, HIPPO pathway, Janus kinases, epigenetic regulators, and protein stability pathways also contribute to malignant cell growth. Drugs that have been tested in clinical trials for MPNST are depicted in red alongside their respective targets. Potential drug targets to include in novel combinations for MPNST are depicted in blue alongside the respective targets.

Possible Homo sapiens genes, matched automatically to the figure's text: EGFR, JAK1, TYK2, NF2, LATS1, LATS2, NF1, MTOR
